formaldehyde oxidation II (glutathione-dependent)

Organism: Escherichia coli K-12 MG1655
Source: EcoCyc 27.1

Reaction steps:
1. formaldehyde + glutathione => S-hydroxymethylglutathione (EC 4.4.1.22; RXN-2961; spontaneous)
2. NAD(P)+ + S-hydroxymethylglutathione => NAD(P)H + S-formylglutathione + H+ (EC 1.1.1.284; RXN-2962)
   enzyme: S-(hydroxymethyl)glutathione dehydrogenase, encoded by frmA (b0356); cofactors: Zn2+; evidence: experimental, PMID 1731906. Note: Hydroxymethylglutathione is the best substrate for the enzyme, but it can also use the hemithiolacetals of thiooctanoate and thioheptanoate as substrates [PMID 1731906]. The enzyme was also purified as an enzyme that metabolizes S-nitrosoglutathione [PMID 11260719].
3. S-formylglutathione + H2O => H+ + formate + glutathione (EC 3.1.2.12; S-FORMYLGLUTATHIONE-HYDROLASE-RXN)
   enzyme: S-formylglutathione hydrolase, encoded by yeiG (b2154); inhibited by Zn2+, N-ethylmaleimide, Cu2+, iodoacetate; Km S-formylglutathione 430 µM; kcat S-formylglutathione 6.51 /s; evidence: experimental, PMID 16567800. Note: The enzyme shows a sigmoidal saturation curve, indicating positive cooperativity in S-formylglutathione binding. High concentrations of S-formylglutathione inhibit the enzymatic activity [PMID 16567800].
   enzyme: S-formylglutathione hydrolase, encoded by frmB (b0355); inhibited by iodoacetate, Cu2+, Zn2+, N-ethylmaleimide; Km (R)-S-lactoylglutathione 600 µM, 4-nitrophenyl propanoate 830 µM, S-formylglutathione 410 µM; kcat (R)-S-lactoylglutathione 0.05 /s, 4-nitrophenyl propanoate 0.14 /s, S-formylglutathione 28.5 /s; evidence: experimental, PMID 16567800. Note: The enzyme shows a sigmoidal saturation curve, indicating positive cooperativity in S-formylglutathione binding. High concentrations of S-formylglutathione inhibit the enzymatic activity [PMID 16567800].

Genes (3): frmA, yeiG, frmB

Identifier: PWY-1801
Synonyms: formaldehyde oxidation II (GSH-dependent)
Pathway class: Formaldehyde Oxidation
Evidence: experimental
References: PMID 16567800, 1731906

Summary:
General Background

The detoxification of the highly toxic formaldehyde is a major biochemical necessity for most life forms. In the case of methylotrophic bacteria, formaldehyde is not just a toxic compound, but also a central intermediate. It has been suggested that the formaldehyde concentration in the cytoplasm of a methylotroph would rise to 100mM in less than 1 minute if formaldehyde consumption would stop [PMID 11073907]. Several different pathways for Formaldehyde Oxidation are known in bacteria, encoded by unrelated or distantly related genes. 

About This Pathway

Perhaps the best characterized is the pathway involving S-(hydroxymethyl)glutathione dehydrogenase (GSH-FDH) and S-formylglutathione hydrolase FrmB (FGH). GSH-FDH enzymes are a well studied class of the alcohol dehydrogenase protein family (class III ADH) [PMID 1872853] that have been discovered in both prokaryotes and eukaryotes. Unlike many alcohol dehydrogenase enzymes, GSH-FDH do not exhibit appreciable activity with short aliphatic alcohols. Instead, GSH-FDH enzymes catalyze the NAD-dependent oxidation of long-chain alcohols or hydroxylated fatty acids. Specifically, S-hydroxymethylglutathione (HMGSH), an adduct formed spontaneously by glutathione (GSH) and formaldehyde (HCHO), is both the preferred in vitro and presumed in vivo substrate for GSHFDH enzymes. Even though it is formed spontaneously, in certain bacteria S-hydroxymethylglutathione production is accelerated by a dedicated enzyme, S-(hydroxymethyl)glutathione synthase [PMID 8631716, 8892832, 11173978, 12904537, 7798140, 12196016].
